DVL3 (Homo sapiens): relations recorded in INOH
Pathway Commons derived these pairs by rule from the database's reactions. Any PMIDs belong to those reactions, and may not test the pair. Where INOH names a whole class, such as kinases, every member is listed, tested or not.

DVL3 has its phosphorylation controlled by CSNK1E [PMID 10517632, 10656974, 17244647, 23749302, 24993822, 27486244].
DVL3 has its state changed by CSNK1E [PMID 10517632, 10535959, 10656974, 11425858, 11818547, 12556519 and 6 more].